Gluconeogenesis in Brucella ovis (strain ATCC 25840 / 63/290 / NCTC 10512)

Class: Carbohydrate biosynthesis

Member: Fructose-1,6-bisphosphatase class 1, gene fbp (BOV_A0819), UniProt A5VVE8, EC 3.1.3.11
  beta-D-fructose 1,6-bisphosphate + H2O = beta-D-fructose 6-phosphate + phosphate [RHEA:11064]
  Cofactors: Mg(2+)
  Location: Cytoplasm
  Evidence for the pathway: by sequence model
Member: Glucose-6-phosphate isomerase, gene pgi (BOV_0299), UniProt A5VNM7, EC 5.3.1.9
  alpha-D-glucose 6-phosphate = beta-D-fructose 6-phosphate [RHEA:11816]
  Location: Cytoplasm
  Function: Catalyzes the reversible isomerization of glucose-6-phosphate to fructose-6-phosphate.
  Evidence for the pathway: by sequence model
